Automatic matches of the figure's words to Homo sapiens gene names (unchecked): E2F1, MYC, MDM2, BAX, FAS, CCND1

Caption: The p53 pathway. p53 is a sensor of cell stress, such as DNA damage and oncogenic stimuli, and functions as a transcription factor. Its target genes play roles in the control of the G1 arrest pathway (retinoblastoma gene product (Rb)/cyclin-dependent kinase (CDK) inhibitor/E2F1), susceptibility to apoptosis (Bax/Bcl-2), and control of the tumour necrosis factor receptor-like apoptosis inducing ligand (TRAIL) receptor 5 (DR5), Fas. It also enters into a DNA repair protein complex with proliferation cell nuclear antigen (PCNA). Mdm2 is an upstream regulator of p53, which governs its cytoplasmic shuttling protein, ubiquitin, ligation and degradation, and p14ARF, which sequesters Mdm2 in the nucleoli, thus allowing p53 transcriptional activity.
Paper: Pathogenesis of lung cancer signaling pathways: roadmap for therapies. E. Brambilla, et al. Eur Respir J. ;33(6):1485-1497. PMC2762943, FIGURE 3
Pathway figure: P53 pathway
